Cld1p (UniProt N1P9W4) (part 7 of 13)

Organism: Saccharomyces cerevisiae S288C

Metabolites
CL(12:0/14:1(9Z)/18:0/20:1(11Z)); CL(12:0/14:1(9Z)/18:0/20:1(13Z)); CL(12:0/14:1(9Z)/18:0/22:0); CL(12:0/14:1(9Z)/18:0/22:1(11Z)); CL(12:0/14:1(9Z)/18:0/22:1(9Z)); CL(12:0/14:1(9Z)/18:0/24:0); CL(12:0/14:1(9Z)/18:0/24:1(11Z)); CL(12:0/14:1(9Z)/18:0/24:1(9Z)); CL(12:0/14:1(9Z)/18:0/26:0); CL(12:0/14:1(9Z)/18:0/26:1(11Z)); CL(12:0/14:1(9Z)/18:0/26:1(9Z)); CL(12:0/14:1(9Z)/18:0/28:0); CL(12:0/14:1(9Z)/18:0/28:1(11Z)); CL(12:0/14:1(9Z)/18:0/28:1(9Z)); CL(12:0/14:1(9Z)/18:1(11Z)/18:1(11Z)); CL(12:0/14:1(9Z)/18:1(11Z)/18:1(9Z)); CL(12:0/14:1(9Z)/18:1(11Z)/20:0); CL(12:0/14:1(9Z)/18:1(11Z)/20:1(11Z)); CL(12:0/14:1(9Z)/18:1(11Z)/20:1(13Z)); CL(12:0/14:1(9Z)/18:1(11Z)/22:0); CL(12:0/14:1(9Z)/18:1(11Z)/22:1(11Z)); CL(12:0/14:1(9Z)/18:1(11Z)/22:1(9Z)); CL(12:0/14:1(9Z)/18:1(11Z)/24:0); CL(12:0/14:1(9Z)/18:1(11Z)/24:1(11Z)); CL(12:0/14:1(9Z)/18:1(11Z)/24:1(9Z)); CL(12:0/14:1(9Z)/18:1(11Z)/26:0); CL(12:0/14:1(9Z)/18:1(11Z)/26:1(11Z)); CL(12:0/14:1(9Z)/18:1(11Z)/26:1(9Z)); CL(12:0/14:1(9Z)/18:1(11Z)/28:0); CL(12:0/14:1(9Z)/18:1(11Z)/28:1(11Z)); CL(12:0/14:1(9Z)/18:1(11Z)/28:1(9Z)); CL(12:0/14:1(9Z)/18:1(9Z)/18:1(11Z)); CL(12:0/14:1(9Z)/18:1(9Z)/18:1(9Z)); CL(12:0/14:1(9Z)/18:1(9Z)/20:0); CL(12:0/14:1(9Z)/18:1(9Z)/20:1(11Z)); CL(12:0/14:1(9Z)/18:1(9Z)/20:1(13Z)); CL(12:0/14:1(9Z)/18:1(9Z)/22:0); CL(12:0/14:1(9Z)/18:1(9Z)/22:1(11Z)); CL(12:0/14:1(9Z)/18:1(9Z)/22:1(9Z)); CL(12:0/14:1(9Z)/18:1(9Z)/24:0); CL(12:0/14:1(9Z)/18:1(9Z)/24:1(11Z)); CL(12:0/14:1(9Z)/18:1(9Z)/24:1(9Z)); CL(12:0/14:1(9Z)/18:1(9Z)/26:0); CL(12:0/14:1(9Z)/18:1(9Z)/26:1(11Z)); CL(12:0/14:1(9Z)/18:1(9Z)/26:1(9Z)); CL(12:0/14:1(9Z)/18:1(9Z)/28:0); CL(12:0/14:1(9Z)/18:1(9Z)/28:1(11Z)); CL(12:0/14:1(9Z)/18:1(9Z)/28:1(9Z)); CL(12:0/14:1(9Z)/20:0/20:0); CL(12:0/14:1(9Z)/20:0/20:1(11Z)); CL(12:0/14:1(9Z)/20:0/20:1(13Z)); CL(12:0/14:1(9Z)/20:0/22:0); CL(12:0/14:1(9Z)/20:0/22:1(11Z)); CL(12:0/14:1(9Z)/20:0/22:1(9Z)); CL(12:0/14:1(9Z)/20:0/24:0); CL(12:0/14:1(9Z)/20:0/24:1(11Z)); CL(12:0/14:1(9Z)/20:0/24:1(9Z)); CL(12:0/14:1(9Z)/20:0/26:0); CL(12:0/14:1(9Z)/20:0/26:1(11Z)); CL(12:0/14:1(9Z)/20:0/26:1(9Z)); CL(12:0/14:1(9Z)/20:1(11Z)/20:1(11Z)); CL(12:0/14:1(9Z)/20:1(11Z)/20:1(13Z)); CL(12:0/14:1(9Z)/20:1(11Z)/22:0); CL(12:0/14:1(9Z)/20:1(11Z)/22:1(11Z)); CL(12:0/14:1(9Z)/20:1(11Z)/22:1(9Z)); CL(12:0/14:1(9Z)/20:1(11Z)/24:0); CL(12:0/14:1(9Z)/20:1(11Z)/24:1(11Z)); CL(12:0/14:1(9Z)/20:1(11Z)/24:1(9Z)); CL(12:0/14:1(9Z)/20:1(11Z)/26:0); CL(12:0/14:1(9Z)/20:1(11Z)/26:1(11Z)); CL(12:0/14:1(9Z)/20:1(11Z)/26:1(9Z)); CL(12:0/14:1(9Z)/20:1(13Z)/20:1(11Z)); CL(12:0/14:1(9Z)/20:1(13Z)/20:1(13Z)); CL(12:0/14:1(9Z)/20:1(13Z)/22:0); CL(12:0/14:1(9Z)/20:1(13Z)/22:1(11Z)); CL(12:0/14:1(9Z)/20:1(13Z)/22:1(9Z)); CL(12:0/14:1(9Z)/20:1(13Z)/24:0); CL(12:0/14:1(9Z)/20:1(13Z)/24:1(11Z)); CL(12:0/14:1(9Z)/20:1(13Z)/24:1(9Z)); CL(12:0/14:1(9Z)/20:1(13Z)/26:0); CL(12:0/14:1(9Z)/20:1(13Z)/26:1(11Z)); CL(12:0/14:1(9Z)/20:1(13Z)/26:1(9Z)); CL(12:0/14:1(9Z)/22:0/22:0); CL(12:0/14:1(9Z)/22:0/22:1(11Z)); CL(12:0/14:1(9Z)/22:0/22:1(9Z)); CL(12:0/14:1(9Z)/22:0/24:0); CL(12:0/14:1(9Z)/22:0/24:1(11Z)); CL(12:0/14:1(9Z)/22:0/24:1(9Z)); CL(12:0/14:1(9Z)/22:1(11Z)/22:1(11Z)); CL(12:0/14:1(9Z)/22:1(11Z)/22:1(9Z)); CL(12:0/14:1(9Z)/22:1(11Z)/24:0); CL(12:0/14:1(9Z)/22:1(11Z)/24:1(11Z)); CL(12:0/14:1(9Z)/22:1(11Z)/24:1(9Z)); CL(12:0/14:1(9Z)/22:1(9Z)/22:1(11Z)); CL(12:0/14:1(9Z)/22:1(9Z)/22:1(9Z)); CL(12:0/14:1(9Z)/22:1(9Z)/24:0); CL(12:0/14:1(9Z)/22:1(9Z)/24:1(11Z)); CL(12:0/14:1(9Z)/22:1(9Z)/24:1(9Z)); CL(12:0/14:1(9Z)/23:1(11Z)/23:1(11Z)); CL(12:0/14:1(9Z)/23:1(11Z)/23:1(9Z)); CL(12:0/14:1(9Z)/23:1(9Z)/23:1(11Z)); CL(12:0/14:1(9Z)/23:1(9Z)/23:1(9Z)); CL(12:0/15:0/15:0/16:0); CL(12:0/15:0/15:0/18:0); CL(12:0/15:0/15:0/18:1(11Z)); CL(12:0/15:0/15:0/18:1(9Z)); CL(12:0/15:0/15:0/20:0); CL(12:0/15:0/15:0/20:1(11Z)); CL(12:0/15:0/15:0/20:1(13Z)); CL(12:0/15:0/15:0/22:0); CL(12:0/15:0/15:0/22:1(11Z)); CL(12:0/15:0/15:0/22:1(9Z)); CL(12:0/15:0/15:0/24:0); CL(12:0/15:0/15:0/24:1(11Z)); CL(12:0/15:0/15:0/24:1(9Z)); CL(12:0/15:0/15:0/26:0); CL(12:0/15:0/15:0/26:1(11Z)); CL(12:0/15:0/15:0/26:1(9Z)); CL(12:0/15:0/15:0/28:0); CL(12:0/15:0/15:0/28:1(11Z)); CL(12:0/15:0/15:0/28:1(9Z)); CL(12:0/15:0/15:0/30:0); CL(12:0/15:0/15:1(11Z)/18:0); CL(12:0/15:0/15:1(11Z)/18:1(11Z)); CL(12:0/15:0/15:1(11Z)/18:1(9Z)); CL(12:0/15:0/15:1(11Z)/20:0); CL(12:0/15:0/15:1(11Z)/20:1(11Z)); CL(12:0/15:0/15:1(11Z)/20:1(13Z)); CL(12:0/15:0/15:1(11Z)/22:0); CL(12:0/15:0/15:1(11Z)/22:1(11Z)); CL(12:0/15:0/15:1(11Z)/22:1(9Z)); CL(12:0/15:0/15:1(11Z)/24:0); CL(12:0/15:0/15:1(11Z)/24:1(11Z)); CL(12:0/15:0/15:1(11Z)/24:1(9Z)); CL(12:0/15:0/15:1(11Z)/26:0); CL(12:0/15:0/15:1(11Z)/26:1(11Z)); CL(12:0/15:0/15:1(11Z)/26:1(9Z)); CL(12:0/15:0/15:1(11Z)/28:0); CL(12:0/15:0/15:1(11Z)/28:1(11Z)); CL(12:0/15:0/15:1(11Z)/28:1(9Z)); CL(12:0/15:0/15:1(11Z)/30:0); CL(12:0/15:0/15:1(9Z)/18:0); CL(12:0/15:0/15:1(9Z)/18:1(11Z)); CL(12:0/15:0/15:1(9Z)/18:1(9Z)); CL(12:0/15:0/15:1(9Z)/20:0); CL(12:0/15:0/15:1(9Z)/20:1(11Z)); CL(12:0/15:0/15:1(9Z)/20:1(13Z)); CL(12:0/15:0/15:1(9Z)/22:0); CL(12:0/15:0/15:1(9Z)/22:1(11Z)); CL(12:0/15:0/15:1(9Z)/22:1(9Z)); CL(12:0/15:0/15:1(9Z)/24:0); CL(12:0/15:0/15:1(9Z)/24:1(11Z)); CL(12:0/15:0/15:1(9Z)/24:1(9Z)); CL(12:0/15:0/15:1(9Z)/26:0); CL(12:0/15:0/15:1(9Z)/26:1(11Z)); CL(12:0/15:0/15:1(9Z)/26:1(9Z)); CL(12:0/15:0/15:1(9Z)/28:0); CL(12:0/15:0/15:1(9Z)/28:1(11Z)); CL(12:0/15:0/15:1(9Z)/28:1(9Z)); CL(12:0/15:0/15:1(9Z)/30:0); CL(12:0/15:0/16:0/23:1(11Z)); CL(12:0/15:0/16:0/23:1(9Z)); CL(12:0/15:0/16:0/25:0); CL(12:0/15:0/16:0/25:1(11Z)); CL(12:0/15:0/16:0/25:1(9Z)); CL(12:0/15:0/16:0/27:0); CL(12:0/15:0/16:0/27:1(11Z)); CL(12:0/15:0/16:0/27:1(9Z)); CL(12:0/15:0/16:0/29:0); CL(12:0/15:0/16:1(11Z)/23:1(11Z)); CL(12:0/15:0/16:1(11Z)/23:1(9Z)); CL(12:0/15:0/16:1(11Z)/25:0); CL(12:0/15:0/16:1(11Z)/25:1(11Z)); CL(12:0/15:0/16:1(11Z)/25:1(9Z)); CL(12:0/15:0/16:1(11Z)/27:0); CL(12:0/15:0/16:1(11Z)/27:1(11Z)); CL(12:0/15:0/16:1(11Z)/27:1(9Z)); CL(12:0/15:0/16:1(11Z)/29:0); CL(12:0/15:0/16:1(9Z)/23:1(11Z)); CL(12:0/15:0/16:1(9Z)/23:1(9Z)); CL(12:0/15:0/16:1(9Z)/25:0); CL(12:0/15:0/16:1(9Z)/25:1(11Z)); CL(12:0/15:0/16:1(9Z)/25:1(9Z)); CL(12:0/15:0/16:1(9Z)/27:0); CL(12:0/15:0/16:1(9Z)/27:1(11Z)); CL(12:0/15:0/16:1(9Z)/27:1(9Z)); CL(12:0/15:0/16:1(9Z)/29:0); CL(12:0/15:0/18:0/23:1(11Z)); CL(12:0/15:0/18:0/23:1(9Z)); CL(12:0/15:0/18:0/25:0); CL(12:0/15:0/18:0/25:1(11Z)); CL(12:0/15:0/18:0/25:1(9Z)); CL(12:0/15:0/18:0/27:0); CL(12:0/15:0/18:0/27:1(11Z)); CL(12:0/15:0/18:0/27:1(9Z)); CL(12:0/15:0/18:1(11Z)/23:1(11Z)); CL(12:0/15:0/18:1(11Z)/23:1(9Z)); CL(12:0/15:0/18:1(11Z)/25:0); CL(12:0/15:0/18:1(11Z)/25:1(11Z)); CL(12:0/15:0/18:1(11Z)/25:1(9Z)); CL(12:0/15:0/18:1(11Z)/27:0); CL(12:0/15:0/18:1(11Z)/27:1(11Z)); CL(12:0/15:0/18:1(11Z)/27:1(9Z)); CL(12:0/15:0/18:1(9Z)/23:1(11Z)); CL(12:0/15:0/18:1(9Z)/23:1(9Z)); CL(12:0/15:0/18:1(9Z)/25:0); CL(12:0/15:0/18:1(9Z)/25:1(11Z)); CL(12:0/15:0/18:1(9Z)/25:1(9Z)); CL(12:0/15:0/18:1(9Z)/27:0); CL(12:0/15:0/18:1(9Z)/27:1(11Z)); CL(12:0/15:0/18:1(9Z)/27:1(9Z)); CL(12:0/15:0/20:0/23:1(11Z)); CL(12:0/15:0/20:0/23:1(9Z)); CL(12:0/15:0/20:0/25:0); CL(12:0/15:0/20:0/25:1(11Z)); CL(12:0/15:0/20:0/25:1(9Z)); CL(12:0/15:0/20:1(11Z)/23:1(11Z)); CL(12:0/15:0/20:1(11Z)/23:1(9Z)); CL(12:0/15:0/20:1(11Z)/25:0); CL(12:0/15:0/20:1(11Z)/25:1(11Z)); CL(12:0/15:0/20:1(11Z)/25:1(9Z)); CL(12:0/15:0/20:1(13Z)/23:1(11Z)); CL(12:0/15:0/20:1(13Z)/23:1(9Z)); CL(12:0/15:0/20:1(13Z)/25:0); CL(12:0/15:0/20:1(13Z)/25:1(11Z)); CL(12:0/15:0/20:1(13Z)/25:1(9Z)); CL(12:0/15:0/22:0/23:1(11Z)); CL(12:0/15:0/22:0/23:1(9Z)); CL(12:0/15:0/22:1(11Z)/23:1(11Z)); CL(12:0/15:0/22:1(11Z)/23:1(9Z)); CL(12:0/15:0/22:1(9Z)/23:1(11Z)); CL(12:0/15:0/22:1(9Z)/23:1(9Z)); CL(12:0/15:1(11Z)/15:1(11Z)/18:0); CL(12:0/15:1(11Z)/15:1(11Z)/18:1(11Z)); CL(12:0/15:1(11Z)/15:1(11Z)/18:1(9Z)); CL(12:0/15:1(11Z)/15:1(11Z)/20:0); CL(12:0/15:1(11Z)/15:1(11Z)/20:1(11Z)); CL(12:0/15:1(11Z)/15:1(11Z)/20:1(13Z)); CL(12:0/15:1(11Z)/15:1(11Z)/22:0); CL(12:0/15:1(11Z)/15:1(11Z)/22:1(11Z)); CL(12:0/15:1(11Z)/15:1(11Z)/22:1(9Z)); CL(12:0/15:1(11Z)/15:1(11Z)/24:0); CL(12:0/15:1(11Z)/15:1(11Z)/24:1(11Z)); CL(12:0/15:1(11Z)/15:1(11Z)/24:1(9Z)); CL(12:0/15:1(11Z)/15:1(11Z)/26:0); CL(12:0/15:1(11Z)/15:1(11Z)/26:1(11Z)); CL(12:0/15:1(11Z)/15:1(11Z)/26:1(9Z)); CL(12:0/15:1(11Z)/15:1(11Z)/28:0); CL(12:0/15:1(11Z)/15:1(11Z)/28:1(11Z)); CL(12:0/15:1(11Z)/15:1(11Z)/28:1(9Z)); CL(12:0/15:1(11Z)/15:1(11Z)/30:0); CL(12:0/15:1(11Z)/15:1(9Z)/18:0); CL(12:0/15:1(11Z)/15:1(9Z)/18:1(11Z)); CL(12:0/15:1(11Z)/15:1(9Z)/18:1(9Z)); CL(12:0/15:1(11Z)/15:1(9Z)/20:0); CL(12:0/15:1(11Z)/15:1(9Z)/20:1(11Z)); CL(12:0/15:1(11Z)/15:1(9Z)/20:1(13Z)); CL(12:0/15:1(11Z)/15:1(9Z)/22:0); CL(12:0/15:1(11Z)/15:1(9Z)/22:1(11Z)); CL(12:0/15:1(11Z)/15:1(9Z)/22:1(9Z)); CL(12:0/15:1(11Z)/15:1(9Z)/24:0); CL(12:0/15:1(11Z)/15:1(9Z)/24:1(11Z)); CL(12:0/15:1(11Z)/15:1(9Z)/24:1(9Z)); CL(12:0/15:1(11Z)/15:1(9Z)/26:0); CL(12:0/15:1(11Z)/15:1(9Z)/26:1(11Z)); CL(12:0/15:1(11Z)/15:1(9Z)/26:1(9Z)); CL(12:0/15:1(11Z)/15:1(9Z)/28:0); CL(12:0/15:1(11Z)/15:1(9Z)/28:1(11Z)); CL(12:0/15:1(11Z)/15:1(9Z)/28:1(9Z)); CL(12:0/15:1(11Z)/15:1(9Z)/30:0); CL(12:0/15:1(11Z)/16:0/23:1(11Z)); CL(12:0/15:1(11Z)/16:0/23:1(9Z)); CL(12:0/15:1(11Z)/16:0/25:0); CL(12:0/15:1(11Z)/16:0/25:1(11Z)); CL(12:0/15:1(11Z)/16:0/25:1(9Z)); CL(12:0/15:1(11Z)/16:0/27:0); CL(12:0/15:1(11Z)/16:0/27:1(11Z)); CL(12:0/15:1(11Z)/16:0/27:1(9Z)); CL(12:0/15:1(11Z)/16:0/29:0); CL(12:0/15:1(11Z)/16:1(11Z)/23:1(11Z)); CL(12:0/15:1(11Z)/16:1(11Z)/23:1(9Z)); CL(12:0/15:1(11Z)/16:1(11Z)/25:0); CL(12:0/15:1(11Z)/16:1(11Z)/25:1(11Z)); CL(12:0/15:1(11Z)/16:1(11Z)/25:1(9Z)); CL(12:0/15:1(11Z)/16:1(11Z)/27:0); CL(12:0/15:1(11Z)/16:1(11Z)/27:1(11Z)); CL(12:0/15:1(11Z)/16:1(11Z)/27:1(9Z)); CL(12:0/15:1(11Z)/16:1(11Z)/29:0); CL(12:0/15:1(11Z)/16:1(9Z)/23:1(11Z)); CL(12:0/15:1(11Z)/16:1(9Z)/23:1(9Z)); CL(12:0/15:1(11Z)/16:1(9Z)/25:0); CL(12:0/15:1(11Z)/16:1(9Z)/25:1(11Z)); CL(12:0/15:1(11Z)/16:1(9Z)/25:1(9Z)); CL(12:0/15:1(11Z)/16:1(9Z)/27:0); CL(12:0/15:1(11Z)/16:1(9Z)/27:1(11Z)); CL(12:0/15:1(11Z)/16:1(9Z)/27:1(9Z)); CL(12:0/15:1(11Z)/16:1(9Z)/29:0); CL(12:0/15:1(11Z)/18:0/23:1(11Z)); CL(12:0/15:1(11Z)/18:0/23:1(9Z)); CL(12:0/15:1(11Z)/18:0/25:0); CL(12:0/15:1(11Z)/18:0/25:1(11Z)); CL(12:0/15:1(11Z)/18:0/25:1(9Z)); CL(12:0/15:1(11Z)/18:0/27:0); CL(12:0/15:1(11Z)/18:0/27:1(11Z)); CL(12:0/15:1(11Z)/18:0/27:1(9Z)); CL(12:0/15:1(11Z)/18:1(11Z)/23:1(11Z)); CL(12:0/15:1(11Z)/18:1(11Z)/23:1(9Z)); CL(12:0/15:1(11Z)/18:1(11Z)/25:0); CL(12:0/15:1(11Z)/18:1(11Z)/25:1(11Z)); CL(12:0/15:1(11Z)/18:1(11Z)/25:1(9Z)); CL(12:0/15:1(11Z)/18:1(11Z)/27:0); CL(12:0/15:1(11Z)/18:1(11Z)/27:1(11Z)); CL(12:0/15:1(11Z)/18:1(11Z)/27:1(9Z)); CL(12:0/15:1(11Z)/18:1(9Z)/23:1(11Z)); CL(12:0/15:1(11Z)/18:1(9Z)/23:1(9Z)); CL(12:0/15:1(11Z)/18:1(9Z)/25:0); CL(12:0/15:1(11Z)/18:1(9Z)/25:1(11Z)); CL(12:0/15:1(11Z)/18:1(9Z)/25:1(9Z)); CL(12:0/15:1(11Z)/18:1(9Z)/27:0); CL(12:0/15:1(11Z)/18:1(9Z)/27:1(11Z)); CL(12:0/15:1(11Z)/18:1(9Z)/27:1(9Z)); CL(12:0/15:1(11Z)/20:0/23:1(11Z)); CL(12:0/15:1(11Z)/20:0/23:1(9Z)); CL(12:0/15:1(11Z)/20:0/25:0); CL(12:0/15:1(11Z)/20:0/25:1(11Z)); CL(12:0/15:1(11Z)/20:0/25:1(9Z)); CL(12:0/15:1(11Z)/20:1(11Z)/23:1(11Z)); CL(12:0/15:1(11Z)/20:1(11Z)/23:1(9Z)); CL(12:0/15:1(11Z)/20:1(11Z)/25:0); CL(12:0/15:1(11Z)/20:1(11Z)/25:1(11Z)); CL(12:0/15:1(11Z)/20:1(11Z)/25:1(9Z)); CL(12:0/15:1(11Z)/20:1(13Z)/23:1(11Z)); CL(12:0/15:1(11Z)/20:1(13Z)/23:1(9Z)); CL(12:0/15:1(11Z)/20:1(13Z)/25:0); CL(12:0/15:1(11Z)/20:1(13Z)/25:1(11Z)); CL(12:0/15:1(11Z)/20:1(13Z)/25:1(9Z)); CL(12:0/15:1(11Z)/22:0/23:1(11Z)); CL(12:0/15:1(11Z)/22:0/23:1(9Z)); CL(12:0/15:1(11Z)/22:1(11Z)/23:1(11Z)); CL(12:0/15:1(11Z)/22:1(11Z)/23:1(9Z)); CL(12:0/15:1(11Z)/22:1(9Z)/23:1(11Z)); CL(12:0/15:1(11Z)/22:1(9Z)/23:1(9Z)); CL(12:0/15:1(9Z)/15:1(11Z)/18:0); CL(12:0/15:1(9Z)/15:1(11Z)/18:1(11Z)); CL(12:0/15:1(9Z)/15:1(11Z)/18:1(9Z)); CL(12:0/15:1(9Z)/15:1(11Z)/20:0); CL(12:0/15:1(9Z)/15:1(11Z)/20:1(11Z)); CL(12:0/15:1(9Z)/15:1(11Z)/20:1(13Z)); CL(12:0/15:1(9Z)/15:1(11Z)/22:0); CL(12:0/15:1(9Z)/15:1(11Z)/22:1(11Z)); CL(12:0/15:1(9Z)/15:1(11Z)/22:1(9Z)); CL(12:0/15:1(9Z)/15:1(11Z)/24:0); CL(12:0/15:1(9Z)/15:1(11Z)/24:1(11Z)); CL(12:0/15:1(9Z)/15:1(11Z)/24:1(9Z)); CL(12:0/15:1(9Z)/15:1(11Z)/26:0); CL(12:0/15:1(9Z)/15:1(11Z)/26:1(11Z)); CL(12:0/15:1(9Z)/15:1(11Z)/26:1(9Z)); CL(12:0/15:1(9Z)/15:1(11Z)/28:0); CL(12:0/15:1(9Z)/15:1(11Z)/28:1(11Z)); CL(12:0/15:1(9Z)/15:1(11Z)/28:1(9Z)); CL(12:0/15:1(9Z)/15:1(11Z)/30:0); CL(12:0/15:1(9Z)/15:1(9Z)/18:0); CL(12:0/15:1(9Z)/15:1(9Z)/18:1(11Z)); CL(12:0/15:1(9Z)/15:1(9Z)/18:1(9Z)); CL(12:0/15:1(9Z)/15:1(9Z)/20:0); CL(12:0/15:1(9Z)/15:1(9Z)/20:1(11Z)); CL(12:0/15:1(9Z)/15:1(9Z)/20:1(13Z)); CL(12:0/15:1(9Z)/15:1(9Z)/22:0); CL(12:0/15:1(9Z)/15:1(9Z)/22:1(11Z)); CL(12:0/15:1(9Z)/15:1(9Z)/22:1(9Z)); CL(12:0/15:1(9Z)/15:1(9Z)/24:0); CL(12:0/15:1(9Z)/15:1(9Z)/24:1(11Z)); CL(12:0/15:1(9Z)/15:1(9Z)/24:1(9Z)); CL(12:0/15:1(9Z)/15:1(9Z)/26:0); CL(12:0/15:1(9Z)/15:1(9Z)/26:1(11Z)); CL(12:0/15:1(9Z)/15:1(9Z)/26:1(9Z)); CL(12:0/15:1(9Z)/15:1(9Z)/28:0); CL(12:0/15:1(9Z)/15:1(9Z)/28:1(11Z)); CL(12:0/15:1(9Z)/15:1(9Z)/28:1(9Z)); CL(12:0/15:1(9Z)/15:1(9Z)/30:0); CL(12:0/15:1(9Z)/16:0/23:1(11Z)); CL(12:0/15:1(9Z)/16:0/23:1(9Z)); CL(12:0/15:1(9Z)/16:0/25:0); CL(12:0/15:1(9Z)/16:0/25:1(11Z)); CL(12:0/15:1(9Z)/16:0/25:1(9Z)); CL(12:0/15:1(9Z)/16:0/27:0); CL(12:0/15:1(9Z)/16:0/27:1(11Z)); CL(12:0/15:1(9Z)/16:0/27:1(9Z)); CL(12:0/15:1(9Z)/16:0/29:0); CL(12:0/15:1(9Z)/16:1(11Z)/23:1(11Z)); CL(12:0/15:1(9Z)/16:1(11Z)/23:1(9Z)); CL(12:0/15:1(9Z)/16:1(11Z)/25:0); CL(12:0/15:1(9Z)/16:1(11Z)/25:1(11Z)); CL(12:0/15:1(9Z)/16:1(11Z)/25:1(9Z)); CL(12:0/15:1(9Z)/16:1(11Z)/27:0); CL(12:0/15:1(9Z)/16:1(11Z)/27:1(11Z)); CL(12:0/15:1(9Z)/16:1(11Z)/27:1(9Z)); CL(12:0/15:1(9Z)/16:1(11Z)/29:0); CL(12:0/15:1(9Z)/16:1(9Z)/23:1(11Z)); CL(12:0/15:1(9Z)/16:1(9Z)/23:1(9Z)); CL(12:0/15:1(9Z)/16:1(9Z)/25:0); CL(12:0/15:1(9Z)/16:1(9Z)/25:1(11Z)); CL(12:0/15:1(9Z)/16:1(9Z)/25:1(9Z)); CL(12:0/15:1(9Z)/16:1(9Z)/27:0); CL(12:0/15:1(9Z)/16:1(9Z)/27:1(11Z)); CL(12:0/15:1(9Z)/16:1(9Z)/27:1(9Z)); CL(12:0/15:1(9Z)/16:1(9Z)/29:0); CL(12:0/15:1(9Z)/18:0/23:1(11Z)); CL(12:0/15:1(9Z)/18:0/23:1(9Z)); CL(12:0/15:1(9Z)/18:0/25:0); CL(12:0/15:1(9Z)/18:0/25:1(11Z)); CL(12:0/15:1(9Z)/18:0/25:1(9Z)); CL(12:0/15:1(9Z)/18:0/27:0); CL(12:0/15:1(9Z)/18:0/27:1(11Z)); CL(12:0/15:1(9Z)/18:0/27:1(9Z)); CL(12:0/15:1(9Z)/18:1(11Z)/23:1(11Z)); CL(12:0/15:1(9Z)/18:1(11Z)/23:1(9Z)); CL(12:0/15:1(9Z)/18:1(11Z)/25:0); CL(12:0/15:1(9Z)/18:1(11Z)/25:1(11Z)); CL(12:0/15:1(9Z)/18:1(11Z)/25:1(9Z)); CL(12:0/15:1(9Z)/18:1(11Z)/27:0); CL(12:0/15:1(9Z)/18:1(11Z)/27:1(11Z)); CL(12:0/15:1(9Z)/18:1(11Z)/27:1(9Z)); CL(12:0/15:1(9Z)/18:1(9Z)/23:1(11Z)); CL(12:0/15:1(9Z)/18:1(9Z)/23:1(9Z)); CL(12:0/15:1(9Z)/18:1(9Z)/25:0); CL(12:0/15:1(9Z)/18:1(9Z)/25:1(11Z)); CL(12:0/15:1(9Z)/18:1(9Z)/25:1(9Z)); CL(12:0/15:1(9Z)/18:1(9Z)/27:0); CL(12:0/15:1(9Z)/18:1(9Z)/27:1(11Z)); CL(12:0/15:1(9Z)/18:1(9Z)/27:1(9Z)); CL(12:0/15:1(9Z)/20:0/23:1(11Z)); CL(12:0/15:1(9Z)/20:0/23:1(9Z)); CL(12:0/15:1(9Z)/20:0/25:0); CL(12:0/15:1(9Z)/20:0/25:1(11Z)); CL(12:0/15:1(9Z)/20:0/25:1(9Z)); CL(12:0/15:1(9Z)/20:1(11Z)/23:1(11Z)); CL(12:0/15:1(9Z)/20:1(11Z)/23:1(9Z)); CL(12:0/15:1(9Z)/20:1(11Z)/25:0); CL(12:0/15:1(9Z)/20:1(11Z)/25:1(11Z)); CL(12:0/15:1(9Z)/20:1(11Z)/25:1(9Z)); CL(12:0/15:1(9Z)/20:1(13Z)/23:1(11Z)); CL(12:0/15:1(9Z)/20:1(13Z)/23:1(9Z)); CL(12:0/15:1(9Z)/20:1(13Z)/25:0); CL(12:0/15:1(9Z)/20:1(13Z)/25:1(11Z)); CL(12:0/15:1(9Z)/20:1(13Z)/25:1(9Z)); CL(12:0/15:1(9Z)/22:0/23:1(11Z)); CL(12:0/15:1(9Z)/22:0/23:1(9Z)); CL(12:0/15:1(9Z)/22:1(11Z)/23:1(11Z)); CL(12:0/15:1(9Z)/22:1(11Z)/23:1(9Z)); CL(12:0/15:1(9Z)/22:1(9Z)/23:1(11Z)); CL(12:0/15:1(9Z)/22:1(9Z)/23:1(9Z)); CL(12:0/16:0/16:0/16:0); CL(12:0/16:0/16:0/16:1(11Z)); CL(12:0/16:0/16:0/16:1(9Z)); CL(12:0/16:0/16:0/18:0); CL(12:0/16:0/16:0/18:1(11Z)); CL(12:0/16:0/16:0/18:1(9Z)); CL(12:0/16:0/16:0/20:0); CL(12:0/16:0/16:0/20:1(11Z)); CL(12:0/16:0/16:0/20:1(13Z)); CL(12:0/16:0/16:0/22:0); CL(12:0/16:0/16:0/22:1(11Z)); CL(12:0/16:0/16:0/22:1(9Z)); CL(12:0/16:0/16:0/24:0); CL(12:0/16:0/16:0/24:1(11Z)); CL(12:0/16:0/16:0/24:1(9Z)); CL(12:0/16:0/16:0/26:0); CL(12:0/16:0/16:0/26:1(11Z)); CL(12:0/16:0/16:0/26:1(9Z)); CL(12:0/16:0/16:0/28:0); CL(12:0/16:0/16:0/28:1(11Z)); CL(12:0/16:0/16:0/28:1(9Z)); CL(12:0/16:0/16:1(11Z)/16:1(11Z)); CL(12:0/16:0/16:1(11Z)/16:1(9Z)); CL(12:0/16:0/16:1(11Z)/18:0); CL(12:0/16:0/16:1(11Z)/18:1(11Z)); CL(12:0/16:0/16:1(11Z)/18:1(9Z)); CL(12:0/16:0/16:1(11Z)/20:0); CL(12:0/16:0/16:1(11Z)/20:1(11Z)); CL(12:0/16:0/16:1(11Z)/20:1(13Z)); CL(12:0/16:0/16:1(11Z)/22:0); CL(12:0/16:0/16:1(11Z)/22:1(11Z)); CL(12:0/16:0/16:1(11Z)/22:1(9Z)); CL(12:0/16:0/16:1(11Z)/24:0); CL(12:0/16:0/16:1(11Z)/24:1(11Z)); CL(12:0/16:0/16:1(11Z)/24:1(9Z)); CL(12:0/16:0/16:1(11Z)/26:0); CL(12:0/16:0/16:1(11Z)/26:1(11Z)); CL(12:0/16:0/16:1(11Z)/26:1(9Z)); CL(12:0/16:0/16:1(11Z)/28:0); CL(12:0/16:0/16:1(11Z)/28:1(11Z)); CL(12:0/16:0/16:1(11Z)/28:1(9Z)); CL(12:0/16:0/16:1(9Z)/16:1(11Z)); CL(12:0/16:0/16:1(9Z)/16:1(9Z)); CL(12:0/16:0/16:1(9Z)/18:0); CL(12:0/16:0/16:1(9Z)/18:1(11Z)); CL(12:0/16:0/16:1(9Z)/18:1(9Z)); CL(12:0/16:0/16:1(9Z)/20:0); CL(12:0/16:0/16:1(9Z)/20:1(11Z)); CL(12:0/16:0/16:1(9Z)/20:1(13Z)); CL(12:0/16:0/16:1(9Z)/22:0); CL(12:0/16:0/16:1(9Z)/22:1(11Z)); CL(12:0/16:0/16:1(9Z)/22:1(9Z)); CL(12:0/16:0/16:1(9Z)/24:0); CL(12:0/16:0/16:1(9Z)/24:1(11Z)); CL(12:0/16:0/16:1(9Z)/24:1(9Z)); CL(12:0/16:0/16:1(9Z)/26:0); CL(12:0/16:0/16:1(9Z)/26:1(11Z)); CL(12:0/16:0/16:1(9Z)/26:1(9Z)); CL(12:0/16:0/16:1(9Z)/28:0); CL(12:0/16:0/16:1(9Z)/28:1(11Z)); CL(12:0/16:0/16:1(9Z)/28:1(9Z)); CL(12:0/16:0/18:0/18:0); CL(12:0/16:0/18:0/18:1(11Z)); CL(12:0/16:0/18:0/18:1(9Z)); CL(12:0/16:0/18:0/20:0); CL(12:0/16:0/18:0/20:1(11Z)); CL(12:0/16:0/18:0/20:1(13Z)); CL(12:0/16:0/18:0/22:0); CL(12:0/16:0/18:0/22:1(11Z)); CL(12:0/16:0/18:0/22:1(9Z)); CL(12:0/16:0/18:0/24:0); CL(12:0/16:0/18:0/24:1(11Z)); CL(12:0/16:0/18:0/24:1(9Z)); CL(12:0/16:0/18:0/26:0); CL(12:0/16:0/18:0/26:1(11Z)); CL(12:0/16:0/18:0/26:1(9Z)); CL(12:0/16:0/18:1(11Z)/18:1(11Z)); CL(12:0/16:0/18:1(11Z)/18:1(9Z)); CL(12:0/16:0/18:1(11Z)/20:0); CL(12:0/16:0/18:1(11Z)/20:1(11Z)); CL(12:0/16:0/18:1(11Z)/20:1(13Z)); CL(12:0/16:0/18:1(11Z)/22:0); CL(12:0/16:0/18:1(11Z)/22:1(11Z)); CL(12:0/16:0/18:1(11Z)/22:1(9Z)); CL(12:0/16:0/18:1(11Z)/24:0); CL(12:0/16:0/18:1(11Z)/24:1(11Z)); CL(12:0/16:0/18:1(11Z)/24:1(9Z)); CL(12:0/16:0/18:1(11Z)/26:0); CL(12:0/16:0/18:1(11Z)/26:1(11Z)); CL(12:0/16:0/18:1(11Z)/26:1(9Z)); CL(12:0/16:0/18:1(9Z)/18:1(11Z)); CL(12:0/16:0/18:1(9Z)/18:1(9Z)); CL(12:0/16:0/18:1(9Z)/20:0); CL(12:0/16:0/18:1(9Z)/20:1(11Z)); CL(12:0/16:0/18:1(9Z)/20:1(13Z)); CL(12:0/16:0/18:1(9Z)/22:0); CL(12:0/16:0/18:1(9Z)/22:1(11Z)); CL(12:0/16:0/18:1(9Z)/22:1(9Z)); CL(12:0/16:0/18:1(9Z)/24:0); CL(12:0/16:0/18:1(9Z)/24:1(11Z)); CL(12:0/16:0/18:1(9Z)/24:1(9Z)); CL(12:0/16:0/18:1(9Z)/26:0); CL(12:0/16:0/18:1(9Z)/26:1(11Z)); CL(12:0/16:0/18:1(9Z)/26:1(9Z)); CL(12:0/16:0/20:0/20:0); CL(12:0/16:0/20:0/20:1(11Z)); CL(12:0/16:0/20:0/20:1(13Z)); CL(12:0/16:0/20:0/22:0); CL(12:0/16:0/20:0/22:1(11Z)); CL(12:0/16:0/20:0/22:1(9Z)); CL(12:0/16:0/20:0/24:0); CL(12:0/16:0/20:0/24:1(11Z)); CL(12:0/16:0/20:0/24:1(9Z)); CL(12:0/16:0/20:1(11Z)/20:1(11Z)); CL(12:0/16:0/20:1(11Z)/20:1(13Z)); CL(12:0/16:0/20:1(11Z)/22:0); CL(12:0/16:0/20:1(11Z)/22:1(11Z)); CL(12:0/16:0/20:1(11Z)/22:1(9Z)); CL(12:0/16:0/20:1(11Z)/24:0); CL(12:0/16:0/20:1(11Z)/24:1(11Z)); CL(12:0/16:0/20:1(11Z)/24:1(9Z)); CL(12:0/16:0/20:1(13Z)/20:1(11Z)); CL(12:0/16:0/20:1(13Z)/20:1(13Z)); CL(12:0/16:0/20:1(13Z)/22:0); CL(12:0/16:0/20:1(13Z)/22:1(11Z)); CL(12:0/16:0/20:1(13Z)/22:1(9Z)); CL(12:0/16:0/20:1(13Z)/24:0); CL(12:0/16:0/20:1(13Z)/24:1(11Z)); CL(12:0/16:0/20:1(13Z)/24:1(9Z)); CL(12:0/16:0/22:0/22:0); CL(12:0/16:0/22:0/22:1(11Z)); CL(12:0/16:0/22:0/22:1(9Z)); CL(12:0/16:0/22:1(11Z)/22:1(11Z)); CL(12:0/16:0/22:1(11Z)/22:1(9Z)); CL(12:0/16:0/22:1(9Z)/22:1(11Z)); CL(12:0/16:0/22:1(9Z)/22:1(9Z)); CL(12:0/16:1(11Z)/16:1(11Z)/16:1(11Z)); CL(12:0/16:1(11Z)/16:1(11Z)/16:1(9Z)); CL(12:0/16:1(11Z)/16:1(11Z)/18:0); CL(12:0/16:1(11Z)/16:1(11Z)/18:1(11Z)); CL(12:0/16:1(11Z)/16:1(11Z)/18:1(9Z)); CL(12:0/16:1(11Z)/16:1(11Z)/20:0); CL(12:0/16:1(11Z)/16:1(11Z)/20:1(11Z)); CL(12:0/16:1(11Z)/16:1(11Z)/20:1(13Z)); CL(12:0/16:1(11Z)/16:1(11Z)/22:0); CL(12:0/16:1(11Z)/16:1(11Z)/22:1(11Z)); CL(12:0/16:1(11Z)/16:1(11Z)/22:1(9Z)); CL(12:0/16:1(11Z)/16:1(11Z)/24:0); CL(12:0/16:1(11Z)/16:1(11Z)/24:1(11Z)); CL(12:0/16:1(11Z)/16:1(11Z)/24:1(9Z)); CL(12:0/16:1(11Z)/16:1(11Z)/26:0); CL(12:0/16:1(11Z)/16:1(11Z)/26:1(11Z)); CL(12:0/16:1(11Z)/16:1(11Z)/26:1(9Z)); CL(12:0/16:1(11Z)/16:1(11Z)/28:0); CL(12:0/16:1(11Z)/16:1(11Z)/28:1(11Z)); CL(12:0/16:1(11Z)/16:1(11Z)/28:1(9Z)); CL(12:0/16:1(11Z)/16:1(9Z)/16:1(11Z)); CL(12:0/16:1(11Z)/16:1(9Z)/16:1(9Z)); CL(12:0/16:1(11Z)/16:1(9Z)/18:0); CL(12:0/16:1(11Z)/16:1(9Z)/18:1(11Z)); CL(12:0/16:1(11Z)/16:1(9Z)/18:1(9Z)); CL(12:0/16:1(11Z)/16:1(9Z)/20:0); CL(12:0/16:1(11Z)/16:1(9Z)/20:1(11Z)); CL(12:0/16:1(11Z)/16:1(9Z)/20:1(13Z)); CL(12:0/16:1(11Z)/16:1(9Z)/22:0); CL(12:0/16:1(11Z)/16:1(9Z)/22:1(11Z)); CL(12:0/16:1(11Z)/16:1(9Z)/22:1(9Z)); CL(12:0/16:1(11Z)/16:1(9Z)/24:0); CL(12:0/16:1(11Z)/16:1(9Z)/24:1(11Z)); CL(12:0/16:1(11Z)/16:1(9Z)/24:1(9Z)); CL(12:0/16:1(11Z)/16:1(9Z)/26:0); CL(12:0/16:1(11Z)/16:1(9Z)/26:1(11Z)); CL(12:0/16:1(11Z)/16:1(9Z)/26:1(9Z)); CL(12:0/16:1(11Z)/16:1(9Z)/28:0); CL(12:0/16:1(11Z)/16:1(9Z)/28:1(11Z)); CL(12:0/16:1(11Z)/16:1(9Z)/28:1(9Z)); CL(12:0/16:1(11Z)/18:0/18:0); CL(12:0/16:1(11Z)/18:0/18:1(11Z)); CL(12:0/16:1(11Z)/18:0/18:1(9Z)); CL(12:0/16:1(11Z)/18:0/20:0); CL(12:0/16:1(11Z)/18:0/20:1(11Z)); CL(12:0/16:1(11Z)/18:0/20:1(13Z)); CL(12:0/16:1(11Z)/18:0/22:0); CL(12:0/16:1(11Z)/18:0/22:1(11Z)); CL(12:0/16:1(11Z)/18:0/22:1(9Z)); CL(12:0/16:1(11Z)/18:0/24:0); CL(12:0/16:1(11Z)/18:0/24:1(11Z)); CL(12:0/16:1(11Z)/18:0/24:1(9Z)); CL(12:0/16:1(11Z)/18:0/26:0); CL(12:0/16:1(11Z)/18:0/26:1(11Z)); CL(12:0/16:1(11Z)/18:0/26:1(9Z)); CL(12:0/16:1(11Z)/18:1(11Z)/18:1(11Z)); CL(12:0/16:1(11Z)/18:1(11Z)/18:1(9Z)); CL(12:0/16:1(11Z)/18:1(11Z)/20:0); CL(12:0/16:1(11Z)/18:1(11Z)/20:1(11Z)); CL(12:0/16:1(11Z)/18:1(11Z)/20:1(13Z)); CL(12:0/16:1(11Z)/18:1(11Z)/22:0); CL(12:0/16:1(11Z)/18:1(11Z)/22:1(11Z)); CL(12:0/16:1(11Z)/18:1(11Z)/22:1(9Z)); CL(12:0/16:1(11Z)/18:1(11Z)/24:0); CL(12:0/16:1(11Z)/18:1(11Z)/24:1(11Z)); CL(12:0/16:1(11Z)/18:1(11Z)/24:1(9Z)); CL(12:0/16:1(11Z)/18:1(11Z)/26:0); CL(12:0/16:1(11Z)/18:1(11Z)/26:1(11Z)); CL(12:0/16:1(11Z)/18:1(11Z)/26:1(9Z)); CL(12:0/16:1(11Z)/18:1(9Z)/18:1(11Z)); CL(12:0/16:1(11Z)/18:1(9Z)/18:1(9Z)); CL(12:0/16:1(11Z)/18:1(9Z)/20:0); CL(12:0/16:1(11Z)/18:1(9Z)/20:1(11Z)); CL(12:0/16:1(11Z)/18:1(9Z)/20:1(13Z)); CL(12:0/16:1(11Z)/18:1(9Z)/22:0); CL(12:0/16:1(11Z)/18:1(9Z)/22:1(11Z)); CL(12:0/16:1(11Z)/18:1(9Z)/22:1(9Z)); CL(12:0/16:1(11Z)/18:1(9Z)/24:0); CL(12:0/16:1(11Z)/18:1(9Z)/24:1(11Z)); CL(12:0/16:1(11Z)/18:1(9Z)/24:1(9Z)); CL(12:0/16:1(11Z)/18:1(9Z)/26:0); CL(12:0/16:1(11Z)/18:1(9Z)/26:1(11Z)); CL(12:0/16:1(11Z)/18:1(9Z)/26:1(9Z)); CL(12:0/16:1(11Z)/20:0/20:0); CL(12:0/16:1(11Z)/20:0/20:1(11Z)); CL(12:0/16:1(11Z)/20:0/20:1(13Z)); CL(12:0/16:1(11Z)/20:0/22:0); CL(12:0/16:1(11Z)/20:0/22:1(11Z)); CL(12:0/16:1(11Z)/20:0/22:1(9Z)); CL(12:0/16:1(11Z)/20:0/24:0); CL(12:0/16:1(11Z)/20:0/24:1(11Z)); CL(12:0/16:1(11Z)/20:0/24:1(9Z))